Antitoxin MazE (mazE, b2783, UniProt P0AE72)

Organism: Escherichia coli K-12 MG1655
General function: transcription, DNA-templated
Specific function: Antitoxin component of a type II toxin-antitoxin (TA) module. Labile antitoxin that binds to the MazF endoribonuclease toxin and neutralizes its endoribonuclease activity. Is considered to be an 'addiction' molecule as the cell dies in its absence. Toxicity results when the levels of MazE decrease in the cell, leading to mRNA degradation. This effect can be rescued by expression of MazE, but after 6 hours in rich medium the overexpression of MazF leads to programmed cell death. Cell growth and viability are not affected when MazF and MazE are coexpressed. Both MazE and MazE-MazF bind to the promoter region of the mazE-mazF operon to inhibit their own transcription (PubMed:8650219). There are 3 operators to which MazE binds (PubMed:12533537). MazE has higher affinity for promoter DNA in the presence of MazF (PubMed:25564525).Cell death governed by the MazE-MazF and DinJ-YafQ TA modules seems to play a role in biofilm formation, while MazE-MazF is also implicated in cell death in liquid media.Might also serve to protect cells against bacteriophage; in the presence of MazE-MazF fewer P1 phage are produced than in a disrupted strain. For strain K38 most wild-type cells are killed but not by phage lysis; it was suggested that MazE-MazF causes P1 phage exclusion from the bacterial population. This phenomenon is strain dependent.

Gene Ontology
Function: DNA binding; regulation of transcription, DNA-templated; transcription, DNA-templated